# (Gal)1 (GalNAc)1 (Glc)1 (Neu5Ac)1 (Cer)1
KEGG glycan G06052

Properties
Mass: 818.7 (Cer)
Composition: (Gal)1 (GalNAc)1 (Glc)1 (Neu5Ac)1 (Cer)1

Cross-references
CCSD
GlyTouCan: G29907JM
JCGGDB: JCGG-STR020066
